MetaCyc pathway: dTDP-L-mycarose biosynthesis

9 reactions in ModelSEED biochemistry, ordered through shared intermediates.

1. rxn01675 | dTTP:alpha-D-glucose-1-phosphate thymidylyltransferase | H+ + Glucose-1-phosphate + TTP <=> PPi + dTDPglucose | EC 2.7.7.24; dG'0 0.2 +/- 0.0 kcal/mol (openTECR)
2. rxn01997 | dTDPglucose 4,6-hydro-lyase | dTDPglucose => H2O + dTDP-4-oxo-6-deoxy-D-glucose | EC 4.2.1.46; dG'0 -9.4 +/- 0.8 kcal/mol (eQuilibrator)
3. rxn04290 | R06428 | dTDP-4-oxo-6-deoxy-D-glucose => H2O + dTDP 1-ester with (6R)-5,6-dihydro-4-hydroxy-6-methyl-5-oxo-2H-pyran | EC 4.2.1.-
4. rxn37170 | dTDP-(2R,6S)-6-hydroxy-2-methyl-3-oxo-3,6-dihydro-2H-pyran-4-olate 3-ketoreductase (dTDP-4-dehydro-2,6-dideoxy-alpha-D-allose-forming) | NADP + dTDP-4-dehydro-2,6-dideoxy-alpha-D-allose <=> NADPH + H+ + dTDP 1-ester with (6R)-5,6-dihydro-4-hydroxy-6-methyl-5-oxo-2H-pyran | EC 1.17.1.-; dG'0 2.2 +/- 0.4 kcal/mol (eQuilibrator)
5. rxn37171 | dTDP-(2R,6S)-6-hydroxy-2-methyl-3-oxo-3,6-dihydro-2H-pyran-4-olate 3-ketoreductase (dTDP-4-dehydro-2,6-dideoxy-alpha-D-allose-forming) | NAD + dTDP-4-dehydro-2,6-dideoxy-alpha-D-allose <=> NADH + H+ + dTDP 1-ester with (6R)-5,6-dihydro-4-hydroxy-6-methyl-5-oxo-2H-pyran | EC 1.17.1.-; dG'0 2.2 +/- 0.4 kcal/mol (eQuilibrator)
6. rxn23258 | dTDP-4-dehydro-3-methyl-2,6-dideoxy-alpha-L-galactose 4-ketoreductase | NADP + dTDP-beta-L-mycarose <=> NADPH + H+ + dTDP-(2S,4R,6S)-4,6-dihydroxy-2,4-dimethyloxan-3-one | EC 1.1.1.-; dG'0 2.2 +/- 0.4 kcal/mol (eQuilibrator)
7. rxn23265 | dTDP-4-dehydro-3-C-methyl-2,6-dideoxy-alpha-L-allose 5-epimerase | dTDP-(2R,4R,6S)-4,6-dihydroxy-2,4-dimethyloxan-3-one <=> dTDP-(2S,4R,6S)-4,6-dihydroxy-2,4-dimethyloxan-3-one | EC 5.1.3.-; dG'0 0.0 +/- 0.0 kcal/mol (eQuilibrator)
8. rxn23261 | dTDP-(2R,6S)-6-hydroxy-2-methyl-3-oxo-3,6-dihydro-2H-pyran-4-olate 3-ketoreductase (dTDP-4-dehydro-2,6-dideoxy-alpha-D-allose-forming) | dTDP-4-dehydro-2,6-dideoxy-alpha-D-allose + NAD-P-OR-NOP <=> H+ + dTDP 1-ester with (6R)-5,6-dihydro-4-hydroxy-6-methyl-5-oxo-2H-pyran + NADH-P-OR-NOP | EC 1.17.1.-
9. rxn23264 | dTDP-4-dehydro-2,6-dideoxy-alpha-D-allose 3-C-methyltransferase | S-Adenosyl-L-methionine + dTDP-4-dehydro-2,6-dideoxy-alpha-D-allose <=> S-Adenosyl-homocysteine + H+ + dTDP-(2R,4R,6S)-4,6-dihydroxy-2,4-dimethyloxan-3-one | EC 2.1.1.-

Classes: dTDP-sugar Biosynthesis; Macrolide Antibiotic Biosynthesis; Sugar Nucleotide Biosynthesis; Sugar Biosynthesis; Carbohydrate Biosynthesis; Antibiotic Biosynthesis; Secondary Metabolite Biosynthesis

Contained in: superpathway of erythromycin biosynthesis; superpathway of dTDP-glucose-derived antibiotic building blocks biosynthesis; superpathway of megalomicin A biosynthesis

Contains: dTDP-L-rhamnose biosynthesis